UCHL5 (Homo sapiens): relations recorded in Comparative Toxicogenomics Database
Pathway Commons computed the links between genes from records about chemicals. Many just mean that two genes share a chemical or a treatment in the cited papers.

UCHL5 has its expression controlled by NOG [PMID 27188386].
UCHL5 has its state changed by SLC31A1 [PMID 20959455, 21191146, 25594011]; TP63 [PMID 20959455].
UCHL5 is affected by 1-chloro-2,4-dinitrobenzene; 2-methylcholine [PMID 21179406]; 4,4'-sulfonyldiphenol [PMID 31601247, 31945527, 34186270]; Arsenic Trioxide [PMID 20458559]; Enterolactone [PMID 19167446]; aflatoxin B1 [PMID 27153756]; all-trans-retinoic acid [PMID 21934132, 33167477]; aristolochic acid A [PMID 33212167]; bisphenol A [PMID 31601247, 33376534, 33670352, 34186270]; butane-2,3-dione [PMID 34031698]; cisplatin [PMID 20959455, 21191146]; coumestrol [PMID 19167446]; cyclosporin A [PMID 20106945, 27989131]; diazinon [PMID 22964155]; dicrotophos [PMID 28302478]; disodium selenite [PMID 18175754]; dorsomorphin [PMID 27188386]; ethyl methanesulfonate [PMID 23649840]; folic acid [PMID 21867686]; formaldehyde [PMID 23649840]; hydrogen peroxide [PMID 18951874]; irinotecan [PMID 15956246]; ivermectin [PMID 32959892]; methyl methanesulfonate [PMID 23649840]; methylmercury chloride [PMID 23179753, 26272509, 27188386].
UCHL5 is affected by piroxicam [PMID 21858171]; silicon dioxide [PMID 25895662]; trichostatin A [PMID 24935251]; urethane [PMID 28818685]; valproic acid [PMID 23179753, 24935251, 25979313, 26272509, 27188386, 29154799].
UCHL5 is in a complex with ADRM1; NOS2; STK11; TP63.